Pyridoxine 5'-phosphate biosynthesis in Aliivibrio fischeri (strain ATCC 700601 / ES114) (Vibrio fischeri)

Class: Cofactor biosynthesis

Sub-pathway: pyridoxine 5'-phosphate from D-erythrose 4-phosphate
Step 1 of 5: D-erythrose-4-phosphate dehydrogenase, gene epd (VF_0441), UniProt Q5E7R0, EC 1.2.1.72
  D-erythrose 4-phosphate + NAD(+) + H2O = 4-phospho-D-erythronate + NADH + 2 H(+) [RHEA:12056]
  Location: Cytoplasm
  Evidence for the pathway: by sequence model
Step 2 of 5: Erythronate-4-phosphate dehydrogenase, gene pdxB (VF_1699), UniProt Q5E452, EC 1.1.1.290
  4-phospho-D-erythronate + NAD(+) = (R)-3-hydroxy-2-oxo-4-phosphooxybutanoate + NADH + H(+) [RHEA:18829]
  Location: Cytoplasm
  Function: Catalyzes the oxidation of erythronate-4-phosphate to 3-hydroxy-2-oxo-4-phosphonooxybutanoate.
  Evidence for the pathway: by sequence model
Step 3 of 5: Phosphoserine aminotransferase, gene serC (VF_0899), UniProt Q5E6F2, EC 2.6.1.52
  O-phospho-L-serine + 2-oxoglutarate = 3-phosphooxypyruvate + L-glutamate [RHEA:14329]
  4-(phosphooxy)-L-threonine + 2-oxoglutarate = (R)-3-hydroxy-2-oxo-4-phosphooxybutanoate + L-glutamate [RHEA:16573]
  Cofactors: pyridoxal 5'-phosphate
  Location: Cytoplasm
  Function: Catalyzes the reversible conversion of 3-phosphohydroxypyruvate to phosphoserine and of 3-hydroxy-2-oxo-4-phosphonooxybutanoate to phosphohydroxythreonine.
  Evidence for the pathway: by sequence model
Step 5 of 5: Pyridoxine 5'-phosphate synthase, gene pdxJ (VF_2084), UniProt Q5E317, EC 2.6.99.2
  3-amino-2-oxopropyl phosphate + 1-deoxy-D-xylulose 5-phosphate = pyridoxine 5'-phosphate + phosphate + 2 H2O + H(+) [RHEA:15265]
  Location: Cytoplasm
  Function: Catalyzes the complicated ring closure reaction between the two acyclic compounds 1-deoxy-D-xylulose-5-phosphate (DXP) and 3-amino-2-oxopropyl phosphate (1-amino-acetone-3-phosphate or AAP) to form pyridoxine 5'-phosphate (PNP) and inorganic phosphate.
  Evidence for the pathway: by sequence model
